The Multiblock Amphiphile (MA) Family (TC 1.D.162)
==================================================

Transporter Classification Database family. Class 1: Channels/Pores; subclass 1.D: Non-Ribosomally Synthesized Channels.

The Multiblock Amphiphile Nanopore (MA-NP) Family Sato et al. 2021 developed a series of multiblock amphiphiles (MAs) composed of a repetitive sequence of flexible hydrophilic oligo(ethylene glycol) chains and rigid hydrophobic oligo(phenylene-ethynylene) units. These MAs can be incorporated into the hydrophobic layer of lipid bilayer membranes and adopt folded conformations, with their hydrophobic units stacked in a face-to-face configuration. The folded MAs can self-assemble within the membranes and form supramolecular nanopores that can transport ions across the membranes. They developed MAs incorporating sterically bulky groups within their hydrophobic units and demonstrated that their transmembrane ion transport properties could be controlled via mechanical forces applied to the membranes. Some MAs incorporated phosphate ester groups that functioned as ligand-binding sites at the boundary between hydrophilic and hydrophobic units and found that these MAs exhibited transmembrane ion transport properties upon binding with aromatic amine ligands, even within the biological membranes of living cells. They further modified the hydrophobic units of the MAs with fluorine atoms and demonstrated voltage-responsive transmembrane ion transport properties. These molecular design principles were extended to the development of transmembrane anion transporters whose transport mechanism was studied by all-atom molecular dynamics simulations (Sato et al. 2021).